trehalose degradation VI (periplasmic)

Organism: Escherichia coli K-12 MG1655
Source: EcoCyc 27.1

Reactions in order:
1. α,α-trehalose + H2O => β-D-glucopyranose + α-D-glucopyranose (EC 3.2.1.28; TREHALA-RXN; location: cytosol, periplasmic space (sensu Gram-negative Bacteria))
   enzyme: trehalase, encoded by treF (b3519); Km α,α-trehalose 1500 µM, α,α-trehalose 1900 µM; evidence: experimental, PMID 8892826. Note: The enzyme does not hydrolyze lactose, maltose or sucrose. Its activity decreases with increasing salt concentration [PMID 8892826].
   enzyme: trehalase, encoded by treA (b1197); inhibited by casuarine; Km α,α-trehalose 310 µM, α,α-trehalose 410 µM; kcat α,α-trehalose 199 /s; evidence: experimental, PMID 2820965, 8081287, 17455176. Note: The enzyme does not hydrolyze maltose, maltooligosaccharides, sucrose or lactose [PMID 2820965].
2. α-D-glucopyranose <=> β-D-glucopyranose (EC 5.1.3.3; ALDOSE-1-EPIMERASE-RXN; spontaneous)

Genes (2): treF, treA

Identifier: PWY0-1466
Pathway class: Trehalose Degradation
Linked pathways: β-D-glucopyranose -> an [HPr protein]-Nπ-phospho-L-histidine [in] + D-glucopyranose [out] => D-glucopyranose 6-phosphate [in] + an [HPr]-L-histidine [in]
Evidence: experimental
References: PMID 1825082, 2820965

Summary:
General Background

There are several alternative pathways for the degradation of trehalose. Depending on the organism and the particular environmental conditions, trehalose may be broken down outside of the cytoplasm, enter the cell either through a permease, in which case it remains unmodified, or it may be transported by a phosphotransferase system (PTS), resulting in the phosphorylated trehalose-6-phosphate form. Degradation can proceed by different mechanisms: Unmodified trehalose may be degraded by a hydrolyzing trehalase (see trehalose degradation II (cytosolic) and trehalose degradation VI (periplasmic)), or it may be split by the action of a trehalose phosphorylase (see trehalose degradation IV and trehalose degradation V). Likewise, trehalose-6-phosphate may be either hydrolyzed by trehalose-6-phosphate hydrolase (see trehalose degradation I (low osmolarity)) or it could be attacked by a trehalose-6-phosphate phosphorylase (see trehalose degradation III).

About This Pathway

Trehalase enzymes of the GH37 family of glycoside hydrolases hydrolyze a molecule of α,α-trehalose into two molecules of glucose with inversion of the anomeric configuration. 

E. coli can grow with trehalose as the sole carbon source, and employs different pathways for its degradation under different osmolarity conditions. Under conditions of high osmolarity, the PTS pathway for uptake of trehalose (trehalose degradation I (low osmolarity)) is blocked. The periplasmic trehalase (TreA) provides the cell the ability to utilize trehalose under those conditions [PMID 2671658]. External trehalose is hydrolyzed by TreA into two molecules of glucose [PMID 2820965], which are then transported into the cytoplasm through the glucose PTS [PMID 1825082]. TreA also has a second function: under high osmotic conditions, the bacterium synthesizes large amounts of trehalose to be used as an osmoprotectant. TreA recycles trehalose molecules that leak from the cytoplasm into the periplasm [PMID 3131312].

Another pathway that utilizes a cytoplasmic trehalase is active during the transition period between high and low osmolarity (see trehalose degradation II (cytosolic)).
